4-Hydroxy-4-methylglutamate (cpd03595) in ModelSEED biochemistry

formula C6H10NO5, charge -1, mass 176.0; SMILES CC(O)(C[C@H]([NH3+])C(=O)[O-])C(=O)[O-]; InChIKey ONTAOGAXMOTXQW-DZSWIPIPSA-M

Synonyms: (2S,4S)-4-hydroxy-4-methylglutamate

KEGG C06034; ChEBI 167901

Consumed in:
- H2O + 4-Hydroxy-4-methylglutamate => NH3 + 2 H+ + Parapyruvate (rxn03441)
- ATP + 8 NADPH + 3 S-Adenosyl-L-methionine + 11 H+ + 8 Malonyl-CoA + 4-Hydroxy-4-methylglutamate => 6 H2O + 8 NADP + 8 CoA + 8 CO2 + PPi + AMP + 3 S-Adenosyl-homocysteine + (2S)-3-[(2S)-3,5-dioxo-4-[(2E,4R,6R,8E,10E,12E)-4,6,12-trimethyltetradeca-2,8,10,12-tetraenoyl]pyrrolidin-2-yl]-2-hydroxy-2-methylpropanoate (rxn56275)